Compound: 2-Deoxy-D-galactose
KEGG compound C02781

Properties:
  Formula: C6H12O5
  Exact mass: 164.0685
  Mol weight: 164.1565

Classification:
  Compounds with biological roles > Carbohydrates > Monosaccharides > Deoxy sugars

Cross-references:
  CAS: 1949-89-9
  PubChem: 5732
  ChEBI: 27411
  PDB-CCD: 2DG[PDBj]
  NIKKAJI: J14.948I
